Reaction: PMF (MNXM01) [side 1] + 4-O-phospho-L-tyrosine (MNXM734271) [side 1] = PMF (MNXM01) [side 2] + 4-O-phospho-L-tyrosine (MNXM734271) [side 2]
Mass and charge balanced. Transport between compartments.
Compounds:
- PMF (MNXM01; mnx:PMF), H, charge 1, SMILES [H+]
- 4-O-phospho-L-tyrosine (MNXM734271; chebi:62338), C9H10NO6P, charge -2, SMILES [NH3+][C@@H](CC1=CC=C(OP(=O)([O-])[O-])C=C1)C(=O)[O-]

The same reaction in each source database:
- ModelSEED: H+ [outside] + Phosphotyrosine [outside] = H+ [inside] + Phosphotyrosine [inside]

Names: Phosphotyrosine transport via proton symport

Source identifiers: ModelSEED rxn12580
MetaNetX MNXR137095
